Reaction: Phosphatidylethanolamine (18:2(9Z,12Z)/18:3(5Z,9Z,12Z)) [side 1] + H(+) [side 2] + ADP [side 2] + phosphate [side 2] = Phosphatidylethanolamine (18:2(9Z,12Z)/18:3(5Z,9Z,12Z)) [side 2] + ATP [side 2] + H2O [side 2]
Mass and charge balanced. Transport between compartments.
Compounds:
- Phosphatidylethanolamine (18:2(9Z,12Z)/18:3(5Z,9Z,12Z)) (MNXM146217; biggM:pe1829Z12Z1835Z9Z12Z)
- H(+) (MNXM1; mnx:PROTON), H, charge 1, SMILES [H+]
- ADP (MNXM40333; chebi:456216), C10H12N5O10P2, charge -3, SMILES NC1=NC=NC2=C1N=CN2[C@@H]1O[C@H](COP(=O)([O-])OP(=O)([O-])[O-])[C@@H](O)[C@H]1O
- phosphate (MNXM9; chebi:43474), HO4P, charge -2, SMILES [H]OP(=O)([O-])[O-]
- ATP (MNXM3; chebi:30616), C10H12N5O13P3, charge -4, SMILES NC1=NC=NC2=C1N=CN2[C@@H]1O[C@H](COP(=O)([O-])OP(=O)([O-])OP(=O)([O-])[O-])[C@@H](O)[C@H]1O
- H2O (WATER; mnx:WATER), H2O, charge 0, SMILES [H]O[H]

The same reaction in each source database:
- BiGG: ADP C10H12N5O10P2 [cytosol] + H+ [cytosol] + Phosphate [cytosol] + Phosphatidylethanolamine (18:2(9Z,12Z)/18:3(5Z,9Z,12Z)) [extracellular] = ATP C10H12N5O13P3 [cytosol] + H2O H2O [cytosol] + Phosphatidylethanolamine (18:2(9Z,12Z)/18:3(5Z,9Z,12Z)) [cytosol]
- ModelSEED: H2O [inside] + ATP [inside] + phosphatidylethanolamine (18:2(9Z,12Z)/18:3(5Z,9Z,12Z)) [inside] = ADP [inside] + Phosphate [inside] + H+ [inside] + phosphatidylethanolamine (18:2(9Z,12Z)/18:3(5Z,9Z,12Z)) [outside]

Names: Aminophospholipid translocase (pe1829Z12Z1835Z9Z12Z), extracellular; Aminophospholipid translocase (pe1829Z12Z1835Z9Z12Z); R_PE1829Z12Z1835Z9Z12Zt

Source identifiers: BiGG PE1829Z12Z1835Z9Z12Zt, ModelSEED rxn34441
MetaNetX MNXR102460
